Sterol esterase 2 (YEH2, YLR020C, UniProt Q07950); also called Steryl ester hydrolase 2

Organism: Saccharomyces cerevisiae S288C
EC: 3.1.1.13
Location: Cell membrane; Single-pass type II membrane protein
General function: Involved in lipid metabolic process
Specific function: Mediates the hydrolysis of steryl esters. Required for mobilization of steryl ester, thereby playing a central role in lipid metabolism

Reactions
Cholesterol + Palmitic acid => CE(18:0) + water
ergosterol + fatty acid <=> ergosterol ester + water
24-methylidene-5alpha-cholest-8-en-3beta-ol + fatty acid <=> fecosterol ester + water
zymosterol + fatty acid <=> zymosterol ester + water

Pathways
Steroid biosynthesis (PW002482); Steroid biosynthesis (ec00100)

Metabolites
Palmitic acid; Cholesterol; ergosterol; 24-methylidene-5alpha-cholest-8-en-3beta-ol; zymosterol; water; CE(18:0)

Gene Ontology
Process: metabolic process; primary metabolic process; lipid metabolic process

References
PMID 9169871, PMID 14562106, PMID 15632184, PMID 15713625, PMID 17330950, PMID 18407956